Olfr768 (MGI:MGI:3030602)
Organism: Mus musculus
Type: Gene Ontology causal activity model

Annotated activities:
- Or6c38 acts causally upstream of or within sensory perception of smell [sequence alignment: PMID 14611657]
- Or6c38 acts causally upstream of or within G protein-coupled receptor signaling pathway [sequence alignment: PMID 14611657]
- Or6c38 has olfactory receptor activity [sequence alignment: PMID 14611657]
Other statements:
- Or6c38 (located in membrane) [sequence alignment: PMID 14611657]